Ligand: LTE4 (made or released through Dpep3)
Organism: Mus musculus

Receptors in cell-cell communication lists:
1. Cysltr1 (Cysteinyl leukotriene receptor 1): listed by CellChatDB v2; CysLTs signalling; non-protein signaling; PMID 33753496
2. Cysltr2 (Cysteinyl leukotriene receptor 2): listed by CellChatDB v2; CysLTs signalling; non-protein signaling; PMID 33753496